EC 1.1.1.116: D-arabinose 1-dehydrogenase (NAD(+))

Class: Oxidoreductases (EC 1.-.-.-) > Acting on the CH-OH group of donors (EC 1.1.-.-) > With NAD(+) or NADP(+) as acceptor (EC 1.1.1.-)
Reaction catalysed:
- D-arabinose + NAD(+) = D-arabinono-1,4-lactone + NADH + H(+)
Rhea reactions: D-arabinose + NAD(+) = D-arabinono-1,4-lactone + NADH + H(+) (RHEA:20457)

Swiss-Prot proteins (1 in 1 organisms):
- Saccharomyces cerevisiae (strain ATCC 204508 / S288c) (Baker's yeast): ARA2 (Q04212)
